fluperlapine
Homo sapiens, Comparative Toxicogenomics Database, MeSH C041528

Effects on cell and tissue processes:
- [fluperlapine co-treated with Tretinoin] results in increased cell death, in Lung, Cell Line, Tumor (PMID 26498558)
